Organisms with evidence: Glycine max, Pisum sativum
Source: PlantCyc 17.0

Reaction steps:
1. S-adenosyl-L-methionine + nicotinate => S-adenosyl-L-homocysteine + trigonelline (EC 2.1.1.7)
   enzyme: nicotinate N-methyltransferase [Pisum sativum], gene not recorded
   enzyme: nicotinate N-methyltransferase [Glycine max], gene not recorded; inhibited by S-adenosyl-L-homocysteine (competitive), p-hydroxymercuribenzoate, Hg2+

Pathway name: trigonelline biosynthesis

Identifier: PWY-5110
Pathway class: Pyrrolidine, Piperidine and Pyridine Alkaloid Biosynthesis
Expected taxonomic range: Magnoliopsida
References: PMID 10777626, 10923713, 13790768, 3364975, 14029718, 6347195, 185134, 15837705

Summary:
General background: Trigonelline, the N-methyl conjugate of nicotinic acid was first isolated from seeds of fenugreek (Trigonella foenum-graecum) and has been found since in many other plant species including pea, hemp, coffee, soybean and potatoes. Trigonelline is often classified as a pyridine alkaloid. As a direct derivative of nicotinic acid trigonelline belongs to the so-called 'pseudoalkaloids' which may be the reason that other authors do not list this compound as an alkaloid but rank it more generic among nitrogen containing compounds. Trigonelline is regarded as a physiological active compound in plants inducing leaf movements [PMID 10777626], accumulating upon stress and acting as an osmoprotectant. Moreover, trigonelline has been found to function as a hormone that is involved in the control of the cell cycle in plants and animals. It was established that trigonelline was capable of promoting specific G2 cellular arrest. The molecular reason for that seems to be a specific interference of trigonelline with the DNA replication process causing an elongated cell cycle and impair root elongation [PMID 10923713]. The G2 cellular arrest caused by trigonelline was found to depend on the age of the organism. Older seedlings of Pisum sativum produce an unusual substituted pyrrole that has been identified as an endogenous control factor that could override trigonelline induced cellular arrest. About the pathway: The biosynthesis of trigonelline has been investigated in connection with nicotinic acid (niacin) biosynthesis and NAD recycling in plants (similar to NAD salvage pathway I (PNC VI cycle) and NAD salvage (plants)). The N-methylation of nicotinic acid forming trigonelline is catalyzed by the nicotinate N-methyltransferase (EC 2.1.1.7) which has been first investigated in seeds of Pisum sativum [PMID 13790768]. This enzyme was later purified and characterized demonstrating a high preference for nicotinic acid as substrate but not for nicotinamide which has been often observed with partially purified enzymes [PMID 3364975]. Trigonelline has long been considered as a metabolic dead-end product but continuous research revealed that this nicotinic acid conjugate rather constitutes a kind of a storage form of niacin which can be re-converted to nicotinic acid, hence feeding the pyridine nucleotide cycle [PMID 14029718] [PMID 6347195]. The conversion back to nicotinic acid is due to a demethylating activity which is predominantly non-oxidative [PMID 185134] but the responsible enzyme and the methyl group acceptor remains to be characterized. However, the relatively slow demethylation of trigonelline to nicotinate has caused doubt on the notion of trigonelline being a true storage compound. Instead, it was proposed that the formation of trigonelline may rather represent the detoxification of excess nicotinate and nicotinamide released from the pyridine nucleotide cycle [PMID 15837705].
